Text mining of the figure suggests these Homo sapiens genes: MID1, CNA1

Caption: Model of the caspofungin resistance mechanism in C. neoformans. Caspofungin (CAS) treatment activates the Ca2+-calcineurin pathway, which regulates downstream targets that regulate cell wall integrity and drug resistance. In the wild type (WT), Cdc50 may coordinate Ca2+ efflux, which in conjunction with Crm1 plays roles in Ca2+ influx processes to maintain intracellular calcium homeostasis. An excessive elevation of intracellular calcium levels the in cdc50Δ mutant induces cell death. Loss of Crm1 in the cdc50Δ mutant alleviates the increased calcium levels. TF, transcription factor.
Paper: A Mechanosensitive Channel Governs Lipid Flippase-Mediated Echinocandin Resistance in Cryptococcus neoformans. Chengjun Cao, et al. mBio. 2019 Nov-Dec;10(6):e01952-19. PMC6904872, F8
Pathway figure: Model of the caspofungin resistance mechanism in C
